Reaction: UDPglucuronate beta-D-glucuronosyltransferase(acceptor-unspecific)
KEGG reaction R02389

Equation
2 UDP-glucuronate + Bilirubin <=> 2 UDP + Bilirubin beta-diglucuronide

Compounds
  UDP (C00015, C9H14N2O12P2)
  UDP-glucuronate (C00167, C15H22N2O18P2)
  Bilirubin (C00486, C33H36N4O6)
  Bilirubin beta-diglucuronide (C05787, C45H52N4O18)

Substrate-product pairs
  UDP / UDP-glucuronate (RC00005)
  Bilirubin / Bilirubin beta-diglucuronide (RC00708)

Pathways
  Porphyrin metabolism (map00860)
  Metabolic pathways (map01100)
  Biosynthesis of secondary metabolites (map01110)

Enzymes
  glucuronosyltransferase (EC 2.4.1.17)

Orthologs
  glucuronosyltransferase (UGT, K00699): human UGT2B11, UGT2A1, UGT2B28, UGT1A10, UGT1A8, UGT1A7, UGT1A6, UGT1A5, UGT1A9, UGT1A4, UGT1A1, UGT1A3, UGT2A2, UGT2B4, UGT2B7, UGT2B10, UGT2B15, UGT2B17, UGT2A3
